Methylimidazoleacetaldehyde (cpd03458) in ModelSEED biochemistry

formula C6H8N2O, charge 0, mass 124.0; SMILES Cn1cnc(CC=O)c1; InChIKey GCQHUBANENYTLB-UHFFFAOYSA-N

Synonyms: 1-Methylimidazole-4-acetaldehyde; Methylimidazole acetaldehyde

KEGG C05827

Formed in:
- H2O + O2 + 3-Methylhistamine => NH3 + H2O2 + Methylimidazoleacetaldehyde (rxn03195, EC 1.4.3.4)
Consumed in:
- H2O + NAD + Methylimidazoleacetaldehyde => NADH + 3 H+ + Methylimidazoleacetate (rxn03400, EC 1.2.1.5)